3-(2-hydroxy-4-(1,1-dimethylheptyl)phenyl)-4-(3-hydroxypropyl)cyclohexanol (part 2 of 3)
Mus musculus, Comparative Toxicogenomics Database, MeSH C054649

- [3-(2-hydroxy-4-(1,1-dimethylheptyl)phenyl)-4-(3-hydroxypropyl)cyclohexanol affects arachidonic acid metabolic process] which results in decreased abundance of arachidonoyltaurine, in Thalamus (PMID 30542263)
- [3-(2-hydroxy-4-(1,1-dimethylheptyl)phenyl)-4-(3-hydroxypropyl)cyclohexanol affects arachidonic acid metabolic process] which results in decreased abundance of arachidonoyltaurine, in Cerebral Cortex (PMID 30542263)
- [3-(2-hydroxy-4-(1,1-dimethylheptyl)phenyl)-4-(3-hydroxypropyl)cyclohexanol affects arachidonic acid metabolic process] which results in decreased abundance of arachidonoyltaurine, in Hypothalamus (PMID 30542263)
- [3-(2-hydroxy-4-(1,1-dimethylheptyl)phenyl)-4-(3-hydroxypropyl)cyclohexanol affects arachidonic acid metabolic process] which results in decreased abundance of arachidonoyltaurine, in Mesencephalon (PMID 30542263)
- [3-(2-hydroxy-4-(1,1-dimethylheptyl)phenyl)-4-(3-hydroxypropyl)cyclohexanol affects arachidonic acid metabolic process] which results in decreased abundance of arachidonoyltaurine, in Brain Stem (PMID 30542263)
- [3-(2-hydroxy-4-(1,1-dimethylheptyl)phenyl)-4-(3-hydroxypropyl)cyclohexanol affects arachidonic acid metabolic process] which results in decreased abundance of N-arachidonoylalanine, in Corpus Striatum (PMID 30542263)
- [3-(2-hydroxy-4-(1,1-dimethylheptyl)phenyl)-4-(3-hydroxypropyl)cyclohexanol affects arachidonic acid metabolic process] which results in decreased abundance of N-arachidonoylalanine, in Hippocampus (PMID 30542263)
- [3-(2-hydroxy-4-(1,1-dimethylheptyl)phenyl)-4-(3-hydroxypropyl)cyclohexanol affects arachidonic acid metabolic process] which results in decreased abundance of N-arachidonoylalanine, in Cerebellum (PMID 30542263)
- [3-(2-hydroxy-4-(1,1-dimethylheptyl)phenyl)-4-(3-hydroxypropyl)cyclohexanol affects arachidonic acid metabolic process] which results in decreased abundance of N-arachidonoylalanine, in Thalamus (PMID 30542263)
- [3-(2-hydroxy-4-(1,1-dimethylheptyl)phenyl)-4-(3-hydroxypropyl)cyclohexanol affects arachidonic acid metabolic process] which results in decreased abundance of N-arachidonoylalanine, in Cerebral Cortex (PMID 30542263)
- [3-(2-hydroxy-4-(1,1-dimethylheptyl)phenyl)-4-(3-hydroxypropyl)cyclohexanol affects arachidonic acid metabolic process] which results in decreased abundance of N-arachidonoylalanine, in Hypothalamus (PMID 30542263)
- [3-(2-hydroxy-4-(1,1-dimethylheptyl)phenyl)-4-(3-hydroxypropyl)cyclohexanol affects arachidonic acid metabolic process] which results in decreased abundance of N-arachidonoylalanine, in Mesencephalon (PMID 30542263)
- [3-(2-hydroxy-4-(1,1-dimethylheptyl)phenyl)-4-(3-hydroxypropyl)cyclohexanol affects arachidonic acid metabolic process] which results in decreased abundance of N-arachidonoyl-gamma-amino-butyric acid, in Corpus Striatum (PMID 30542263)
- [3-(2-hydroxy-4-(1,1-dimethylheptyl)phenyl)-4-(3-hydroxypropyl)cyclohexanol affects arachidonic acid metabolic process] which results in decreased abundance of N-arachidonoyl-gamma-amino-butyric acid, in Hippocampus (PMID 30542263)
- [3-(2-hydroxy-4-(1,1-dimethylheptyl)phenyl)-4-(3-hydroxypropyl)cyclohexanol affects arachidonic acid metabolic process] which results in decreased abundance of N-arachidonoyl-gamma-amino-butyric acid, in Cerebellum (PMID 30542263)
- [3-(2-hydroxy-4-(1,1-dimethylheptyl)phenyl)-4-(3-hydroxypropyl)cyclohexanol affects arachidonic acid metabolic process] which results in decreased abundance of N-arachidonoyl-gamma-amino-butyric acid, in Thalamus (PMID 30542263)
- [3-(2-hydroxy-4-(1,1-dimethylheptyl)phenyl)-4-(3-hydroxypropyl)cyclohexanol affects arachidonic acid metabolic process] which results in decreased abundance of N-arachidonoyl-gamma-amino-butyric acid, in Cerebral Cortex (PMID 30542263)
- [3-(2-hydroxy-4-(1,1-dimethylheptyl)phenyl)-4-(3-hydroxypropyl)cyclohexanol affects arachidonic acid metabolic process] which results in decreased abundance of N-arachidonoyl-gamma-amino-butyric acid, in Hypothalamus (PMID 30542263)
- [3-(2-hydroxy-4-(1,1-dimethylheptyl)phenyl)-4-(3-hydroxypropyl)cyclohexanol affects arachidonic acid metabolic process] which results in decreased abundance of N-arachidonoyl-gamma-amino-butyric acid, in Mesencephalon (PMID 30542263)
- [3-(2-hydroxy-4-(1,1-dimethylheptyl)phenyl)-4-(3-hydroxypropyl)cyclohexanol affects arachidonic acid metabolic process] which results in decreased abundance of N-arachidonoyl-gamma-amino-butyric acid, in Brain Stem (PMID 30542263)
- [3-(2-hydroxy-4-(1,1-dimethylheptyl)phenyl)-4-(3-hydroxypropyl)cyclohexanol affects arachidonic acid metabolic process] which results in decreased abundance of N-arachidonoyl L-serine, in Corpus Striatum (PMID 30542263)
- [3-(2-hydroxy-4-(1,1-dimethylheptyl)phenyl)-4-(3-hydroxypropyl)cyclohexanol affects arachidonic acid metabolic process] which results in decreased abundance of N-arachidonoyl L-serine, in Hippocampus (PMID 30542263)
- [3-(2-hydroxy-4-(1,1-dimethylheptyl)phenyl)-4-(3-hydroxypropyl)cyclohexanol affects arachidonic acid metabolic process] which results in decreased abundance of N-arachidonoyl L-serine, in Cerebellum (PMID 30542263)
- [3-(2-hydroxy-4-(1,1-dimethylheptyl)phenyl)-4-(3-hydroxypropyl)cyclohexanol affects arachidonic acid metabolic process] which results in decreased abundance of N-arachidonoyl L-serine, in Thalamus (PMID 30542263)
- [3-(2-hydroxy-4-(1,1-dimethylheptyl)phenyl)-4-(3-hydroxypropyl)cyclohexanol affects arachidonic acid metabolic process] which results in decreased abundance of N-arachidonoyl L-serine, in Mesencephalon (PMID 30542263)
- [3-(2-hydroxy-4-(1,1-dimethylheptyl)phenyl)-4-(3-hydroxypropyl)cyclohexanol affects arachidonic acid metabolic process] which results in decreased abundance of N-arachidonoyl L-serine, in Brain Stem (PMID 30542263)
- [3-(2-hydroxy-4-(1,1-dimethylheptyl)phenyl)-4-(3-hydroxypropyl)cyclohexanol affects arachidonic acid metabolic process] which results in decreased abundance of N-arachidonylglycine, in Corpus Striatum (PMID 30542263)
- [3-(2-hydroxy-4-(1,1-dimethylheptyl)phenyl)-4-(3-hydroxypropyl)cyclohexanol affects arachidonic acid metabolic process] which results in decreased abundance of N-arachidonylglycine, in Hippocampus (PMID 30542263)
- [3-(2-hydroxy-4-(1,1-dimethylheptyl)phenyl)-4-(3-hydroxypropyl)cyclohexanol affects arachidonic acid metabolic process] which results in decreased abundance of N-arachidonylglycine, in Cerebellum (PMID 30542263)
- [3-(2-hydroxy-4-(1,1-dimethylheptyl)phenyl)-4-(3-hydroxypropyl)cyclohexanol affects arachidonic acid metabolic process] which results in decreased abundance of N-arachidonylglycine, in Thalamus (PMID 30542263)
- [3-(2-hydroxy-4-(1,1-dimethylheptyl)phenyl)-4-(3-hydroxypropyl)cyclohexanol affects arachidonic acid metabolic process] which results in decreased abundance of N-arachidonylglycine, in Cerebral Cortex (PMID 30542263)
- [3-(2-hydroxy-4-(1,1-dimethylheptyl)phenyl)-4-(3-hydroxypropyl)cyclohexanol affects arachidonic acid metabolic process] which results in decreased abundance of N-arachidonylglycine, in Hypothalamus (PMID 30542263)
- [3-(2-hydroxy-4-(1,1-dimethylheptyl)phenyl)-4-(3-hydroxypropyl)cyclohexanol affects arachidonic acid metabolic process] which results in decreased abundance of N-arachidonylglycine, in Mesencephalon (PMID 30542263)
- [3-(2-hydroxy-4-(1,1-dimethylheptyl)phenyl)-4-(3-hydroxypropyl)cyclohexanol affects arachidonic acid metabolic process] which results in increased abundance of anandamide, in Thalamus (PMID 30542263)
- 3-(2-hydroxy-4-(1,1-dimethylheptyl)phenyl)-4-(3-hydroxypropyl)cyclohexanol binds to and results in increased associative learning (PMID 27307500)
- [3-(2-hydroxy-4-(1,1-dimethylheptyl)phenyl)-4-(3-hydroxypropyl)cyclohexanol binds to and results in increased associative learning] inhibits the reaction [3-(2-hydroxy-4-(1,1-dimethylheptyl)phenyl)-4-(3-hydroxypropyl)cyclohexanol results in increased motor behavior] (PMID 27307500)
- [3-(2-hydroxy-4-(1,1-dimethylheptyl)phenyl)-4-(3-hydroxypropyl)cyclohexanol binds to and results in increased associative learning] which results in increased susceptibility to 4-(2-(4-chlorophenyl)ethyl)-1-piperidinecarboxylic acid 2-(methylamino)-2-oxoethyl ester (PMID 27307500)
- 3-(2-hydroxy-4-(1,1-dimethylheptyl)phenyl)-4-(3-hydroxypropyl)cyclohexanol results in increased associative learning (PMID 26052038)
- [3-(2-hydroxy-4-(1,1-dimethylheptyl)phenyl)-4-(3-hydroxypropyl)cyclohexanol results in increased associative learning] which results in increased chemosensory behavior (PMID 26052038)
- [4-(2-(4-chlorophenyl)ethyl)-1-piperidinecarboxylic acid 2-(methylamino)-2-oxoethyl ester results in increased associative learning] which results in increased susceptibility to 3-(2-hydroxy-4-(1,1-dimethylheptyl)phenyl)-4-(3-hydroxypropyl)cyclohexanol (PMID 27307500)
- Rimonabant inhibits the reaction [[4-(2-(4-chlorophenyl)ethyl)-1-piperidinecarboxylic acid 2-(methylamino)-2-oxoethyl ester results in increased associative learning] which results in increased susceptibility to 3-(2-hydroxy-4-(1,1-dimethylheptyl)phenyl)-4-(3-hydroxypropyl)cyclohexanol] (PMID 27307500)
- 3-(2-hydroxy-4-(1,1-dimethylheptyl)phenyl)-4-(3-hydroxypropyl)cyclohexanol affects autophagy, in Neurons, Cell Line, Tumor (PMID 38942151)
- 3-(2-hydroxy-4-(1,1-dimethylheptyl)phenyl)-4-(3-hydroxypropyl)cyclohexanol results in decreased behavioral response to chemical pain, in Foot (PMID 30629988)
- [3-(2-hydroxy-4-(1,1-dimethylheptyl)phenyl)-4-(3-hydroxypropyl)cyclohexanol results in decreased behavioral response to chemical pain] which results in decreased response to cisplatin, in Foot (PMID 30629988)
- 3-(2-hydroxy-4-(1,1-dimethylheptyl)phenyl)-4-(3-hydroxypropyl)cyclohexanol results in decreased behavioral response to formalin induced pain, in Foot (PMID 30629988)
- 3-(2-hydroxy-4-(1,1-dimethylheptyl)phenyl)-4-(3-hydroxypropyl)cyclohexanol results in decreased behavioral response to formalin induced pain (PMID 29461336)
- CNR1 protein affects the reaction [3-(2-hydroxy-4-(1,1-dimethylheptyl)phenyl)-4-(3-hydroxypropyl)cyclohexanol results in decreased behavioral response to formalin induced pain] (PMID 29461336)
- [CNR1 protein alternative form affects tolerance induction] affects the reaction [3-(2-hydroxy-4-(1,1-dimethylheptyl)phenyl)-4-(3-hydroxypropyl)cyclohexanol results in decreased behavioral response to formalin induced pain] (PMID 29461336)
- 3-(2-hydroxy-4-(1,1-dimethylheptyl)phenyl)-4-(3-hydroxypropyl)cyclohexanol results in decreased behavioral response to pain, in Tail (PMID 27535976, 28442584)
- 3-(2-hydroxy-4-(1,1-dimethylheptyl)phenyl)-4-(3-hydroxypropyl)cyclohexanol results in decreased behavioral response to pain (PMID 26052038)
- 6-methyl-3-(2-nitro-1-(thiophen-2-yl)propyl)-2-phenyl-1H-indole promotes the reaction [3-(2-hydroxy-4-(1,1-dimethylheptyl)phenyl)-4-(3-hydroxypropyl)cyclohexanol results in decreased behavioral response to pain] (PMID 26052038)
- CNR1 gene mutant form inhibits the reaction [3-(2-hydroxy-4-(1,1-dimethylheptyl)phenyl)-4-(3-hydroxypropyl)cyclohexanol results in decreased behavioral response to pain], in Tail (PMID 27535976)
- Rimonabant inhibits the reaction [3-(2-hydroxy-4-(1,1-dimethylheptyl)phenyl)-4-(3-hydroxypropyl)cyclohexanol results in decreased behavioral response to pain], in Tail (PMID 28442584)
- [Ethanol co-treated with 3-(2-hydroxy-4-(1,1-dimethylheptyl)phenyl)-4-(3-hydroxypropyl)cyclohexanol] affects brain development, in Fetus, Brain (PMID 31690747)
- 3-(2-hydroxy-4-(1,1-dimethylheptyl)phenyl)-4-(3-hydroxypropyl)cyclohexanol inhibits the reaction [[[CNR2 protein affects the susceptibility to Colforsin] which affects cAMP metabolic process] which results in increased abundance of Cyclic AMP], in HEK293 Cells (PMID 30504240)
- Pertussis Toxin inhibits the reaction [3-(2-hydroxy-4-(1,1-dimethylheptyl)phenyl)-4-(3-hydroxypropyl)cyclohexanol inhibits the reaction [[[CNR2 protein affects the susceptibility to Colforsin] which affects cAMP metabolic process] which results in increased abundance of Cyclic AMP]], in HEK293 Cells (PMID 30504240)
- 3-(2-hydroxy-4-(1,1-dimethylheptyl)phenyl)-4-(3-hydroxypropyl)cyclohexanol results in decreased cellular metabolic process, in Neurons, Cell Line, Tumor (PMID 38942151)
- 3-(2-hydroxy-4-(1,1-dimethylheptyl)phenyl)-4-(3-hydroxypropyl)cyclohexanol affects cellular response to toxic substance, in Prosencephalon, Neurons, Cells, Cultured (PMID 24211273)
- [AM 251 binds to and results in decreased activity of CNR1 protein] inhibits the reaction [3-(2-hydroxy-4-(1,1-dimethylheptyl)phenyl)-4-(3-hydroxypropyl)cyclohexanol affects cellular response to toxic substance], in Prosencephalon, Neurons, Cells, Cultured (PMID 24211273)
- 1-(2,3-dichlorobenzoyl)-5-methoxy-2-methyl-(2-(mopholin-4-yl)ethyl)-1H-indole inhibits the reaction [3-(2-hydroxy-4-(1,1-dimethylheptyl)phenyl)-4-(3-hydroxypropyl)cyclohexanol results in increased desensitization of G protein-coupled receptor signaling pathway by arrestin], in CHO Cells (PMID 27927913)
- 1-(2,3-dichlorobenzoyl)-5-methoxy-2-methyl-(2-(mopholin-4-yl)ethyl)-1H-indole inhibits the reaction [[3-(2-hydroxy-4-(1,1-dimethylheptyl)phenyl)-4-(3-hydroxypropyl)cyclohexanol results in increased desensitization of G protein-coupled receptor signaling pathway by arrestin] which results in decreased activity of CNR1 protein], in CHO Cells (PMID 27927913)
- 3-(1,1-dimethyl-heptyl)-1-hydroxy-9-methoxy-benzo(c)chromen-6-one inhibits the reaction [3-(2-hydroxy-4-(1,1-dimethylheptyl)phenyl)-4-(3-hydroxypropyl)cyclohexanol results in increased desensitization of G protein-coupled receptor signaling pathway by arrestin], in CHO Cells (PMID 27927913)
- 3-(1,1-dimethyl-heptyl)-1-hydroxy-9-methoxy-benzo(c)chromen-6-one inhibits the reaction [[3-(2-hydroxy-4-(1,1-dimethylheptyl)phenyl)-4-(3-hydroxypropyl)cyclohexanol results in increased desensitization of G protein-coupled receptor signaling pathway by arrestin] which results in decreased activity of CNR1 protein], in CHO Cells (PMID 27927913)
- 3-(2-hydroxy-4-(1,1-dimethylheptyl)phenyl)-4-(3-hydroxypropyl)cyclohexanol results in increased desensitization of G protein-coupled receptor signaling pathway by arrestin, in CHO Cells (PMID 27927913)
- [3-(2-hydroxy-4-(1,1-dimethylheptyl)phenyl)-4-(3-hydroxypropyl)cyclohexanol results in increased desensitization of G protein-coupled receptor signaling pathway by arrestin] which results in decreased activity of CNR1 protein, in CHO Cells (PMID 27927913)
- 3-(2-hydroxy-4-(1,1-dimethylheptyl)phenyl)-4-(3-hydroxypropyl)cyclohexanol results in increased dynamin family protein polymerization involved in membrane fission, in Neural Stem Cells, Cell Line, Tumor (PMID 27513693)
- [3-(2-hydroxy-4-(1,1-dimethylheptyl)phenyl)-4-(3-hydroxypropyl)cyclohexanol results in increased dynamin family protein polymerization involved in membrane fission] which affects the localization of CNR1 protein, in Neural Stem Cells, Cell Line, Tumor (PMID 27513693)
- CNRIP1 protein inhibits the reaction [3-(2-hydroxy-4-(1,1-dimethylheptyl)phenyl)-4-(3-hydroxypropyl)cyclohexanol results in increased dynamin family protein polymerization involved in membrane fission], in Neural Stem Cells, Cell Line, Tumor (PMID 27513693)
- CNRIP1 protein inhibits the reaction [[3-(2-hydroxy-4-(1,1-dimethylheptyl)phenyl)-4-(3-hydroxypropyl)cyclohexanol results in increased dynamin family protein polymerization involved in membrane fission] which affects the localization of CNR1 protein], in Neural Stem Cells, Cell Line, Tumor (PMID 27513693)
- N'-(3,4-dihydroxybenzylidene)-3-hydroxy-2-naphthahydrazide inhibits the reaction [3-(2-hydroxy-4-(1,1-dimethylheptyl)phenyl)-4-(3-hydroxypropyl)cyclohexanol results in increased dynamin family protein polymerization involved in membrane fission], in Neural Stem Cells, Cell Line, Tumor (PMID 27513693)
- N'-(3,4-dihydroxybenzylidene)-3-hydroxy-2-naphthahydrazide inhibits the reaction [[3-(2-hydroxy-4-(1,1-dimethylheptyl)phenyl)-4-(3-hydroxypropyl)cyclohexanol results in increased dynamin family protein polymerization involved in membrane fission] which results in increased positive regulation of G protein-coupled receptor internalization], in Neural Stem Cells, Cell Line, Tumor (PMID 27513693)
- N'-(3,4-dihydroxybenzylidene)-3-hydroxy-2-naphthahydrazide inhibits the reaction [[[3-(2-hydroxy-4-(1,1-dimethylheptyl)phenyl)-4-(3-hydroxypropyl)cyclohexanol results in increased dynamin family protein polymerization involved in membrane fission] which results in increased positive regulation of G protein-coupled receptor internalization] which affects the localization of CNR1 protein], in Neural Stem Cells, Cell Line, Tumor (PMID 27513693)
- 3-(2-hydroxy-4-(1,1-dimethylheptyl)phenyl)-4-(3-hydroxypropyl)cyclohexanol affects ethanolamine metabolic process, in Corpus Striatum (PMID 30542263)
- 3-(2-hydroxy-4-(1,1-dimethylheptyl)phenyl)-4-(3-hydroxypropyl)cyclohexanol affects ethanolamine metabolic process, in Hippocampus (PMID 30542263)
- 3-(2-hydroxy-4-(1,1-dimethylheptyl)phenyl)-4-(3-hydroxypropyl)cyclohexanol affects ethanolamine metabolic process, in Cerebellum (PMID 30542263)
- 3-(2-hydroxy-4-(1,1-dimethylheptyl)phenyl)-4-(3-hydroxypropyl)cyclohexanol affects ethanolamine metabolic process, in Thalamus (PMID 30542263)
- 3-(2-hydroxy-4-(1,1-dimethylheptyl)phenyl)-4-(3-hydroxypropyl)cyclohexanol affects ethanolamine metabolic process, in Cerebral Cortex (PMID 30542263)
- 3-(2-hydroxy-4-(1,1-dimethylheptyl)phenyl)-4-(3-hydroxypropyl)cyclohexanol affects ethanolamine metabolic process, in Hypothalamus (PMID 30542263)
- 3-(2-hydroxy-4-(1,1-dimethylheptyl)phenyl)-4-(3-hydroxypropyl)cyclohexanol affects ethanolamine metabolic process, in Mesencephalon (PMID 30542263)
- [3-(2-hydroxy-4-(1,1-dimethylheptyl)phenyl)-4-(3-hydroxypropyl)cyclohexanol affects ethanolamine metabolic process] which results in decreased abundance of 2-oleoylglycerol, in Cerebellum (PMID 30542263)
- [3-(2-hydroxy-4-(1,1-dimethylheptyl)phenyl)-4-(3-hydroxypropyl)cyclohexanol affects ethanolamine metabolic process] which results in decreased abundance of anandamide, in Corpus Striatum (PMID 30542263)
- [3-(2-hydroxy-4-(1,1-dimethylheptyl)phenyl)-4-(3-hydroxypropyl)cyclohexanol affects ethanolamine metabolic process] which results in decreased abundance of anandamide, in Hippocampus (PMID 30542263)
- [3-(2-hydroxy-4-(1,1-dimethylheptyl)phenyl)-4-(3-hydroxypropyl)cyclohexanol affects ethanolamine metabolic process] which results in decreased abundance of anandamide, in Cerebellum (PMID 30542263)
- [3-(2-hydroxy-4-(1,1-dimethylheptyl)phenyl)-4-(3-hydroxypropyl)cyclohexanol affects ethanolamine metabolic process] which results in decreased abundance of anandamide, in Cerebral Cortex (PMID 30542263)
- [3-(2-hydroxy-4-(1,1-dimethylheptyl)phenyl)-4-(3-hydroxypropyl)cyclohexanol affects ethanolamine metabolic process] which results in decreased abundance of anandamide, in Hypothalamus (PMID 30542263)
- [3-(2-hydroxy-4-(1,1-dimethylheptyl)phenyl)-4-(3-hydroxypropyl)cyclohexanol affects ethanolamine metabolic process] which results in decreased abundance of anandamide, in Mesencephalon (PMID 30542263)
- [3-(2-hydroxy-4-(1,1-dimethylheptyl)phenyl)-4-(3-hydroxypropyl)cyclohexanol affects ethanolamine metabolic process] which results in decreased abundance of N-oleoylethanolamine, in Corpus Striatum (PMID 30542263)
- [3-(2-hydroxy-4-(1,1-dimethylheptyl)phenyl)-4-(3-hydroxypropyl)cyclohexanol affects ethanolamine metabolic process] which results in decreased abundance of N-oleoylethanolamine, in Hippocampus (PMID 30542263)
- [3-(2-hydroxy-4-(1,1-dimethylheptyl)phenyl)-4-(3-hydroxypropyl)cyclohexanol affects ethanolamine metabolic process] which results in decreased abundance of N-oleoylethanolamine, in Cerebral Cortex (PMID 30542263)
- [3-(2-hydroxy-4-(1,1-dimethylheptyl)phenyl)-4-(3-hydroxypropyl)cyclohexanol affects ethanolamine metabolic process] which results in decreased abundance of N-oleoylethanolamine, in Hypothalamus (PMID 30542263)
- [3-(2-hydroxy-4-(1,1-dimethylheptyl)phenyl)-4-(3-hydroxypropyl)cyclohexanol affects ethanolamine metabolic process] which results in decreased abundance of N-oleoylethanolamine, in Mesencephalon (PMID 30542263)
- [3-(2-hydroxy-4-(1,1-dimethylheptyl)phenyl)-4-(3-hydroxypropyl)cyclohexanol affects ethanolamine metabolic process] which results in decreased abundance of N-stearoylethanolamine, in Hypothalamus (PMID 30542263)
- [3-(2-hydroxy-4-(1,1-dimethylheptyl)phenyl)-4-(3-hydroxypropyl)cyclohexanol affects ethanolamine metabolic process] which results in decreased abundance of palmidrol, in Corpus Striatum (PMID 30542263)
- [3-(2-hydroxy-4-(1,1-dimethylheptyl)phenyl)-4-(3-hydroxypropyl)cyclohexanol affects ethanolamine metabolic process] which results in decreased abundance of palmidrol, in Hippocampus (PMID 30542263)
- [3-(2-hydroxy-4-(1,1-dimethylheptyl)phenyl)-4-(3-hydroxypropyl)cyclohexanol affects ethanolamine metabolic process] which results in decreased abundance of palmidrol, in Thalamus (PMID 30542263)
- [3-(2-hydroxy-4-(1,1-dimethylheptyl)phenyl)-4-(3-hydroxypropyl)cyclohexanol affects ethanolamine metabolic process] which results in decreased abundance of palmidrol, in Hypothalamus (PMID 30542263)
- [3-(2-hydroxy-4-(1,1-dimethylheptyl)phenyl)-4-(3-hydroxypropyl)cyclohexanol affects ethanolamine metabolic process] which results in decreased abundance of palmidrol, in Mesencephalon (PMID 30542263)
- [3-(2-hydroxy-4-(1,1-dimethylheptyl)phenyl)-4-(3-hydroxypropyl)cyclohexanol affects ethanolamine metabolic process] which results in decreased abundance of synaptamide, in Corpus Striatum (PMID 30542263)
- [3-(2-hydroxy-4-(1,1-dimethylheptyl)phenyl)-4-(3-hydroxypropyl)cyclohexanol affects ethanolamine metabolic process] which results in decreased abundance of synaptamide, in Hippocampus (PMID 30542263)
- [3-(2-hydroxy-4-(1,1-dimethylheptyl)phenyl)-4-(3-hydroxypropyl)cyclohexanol affects ethanolamine metabolic process] which results in decreased abundance of synaptamide, in Cerebral Cortex (PMID 30542263)
- [3-(2-hydroxy-4-(1,1-dimethylheptyl)phenyl)-4-(3-hydroxypropyl)cyclohexanol affects ethanolamine metabolic process] which results in decreased abundance of synaptamide, in Hypothalamus (PMID 30542263)
- [3-(2-hydroxy-4-(1,1-dimethylheptyl)phenyl)-4-(3-hydroxypropyl)cyclohexanol affects ethanolamine metabolic process] which results in decreased abundance of synaptamide, in Mesencephalon (PMID 30542263)
- [3-(2-hydroxy-4-(1,1-dimethylheptyl)phenyl)-4-(3-hydroxypropyl)cyclohexanol affects ethanolamine metabolic process] which results in increased abundance of anandamide, in Thalamus (PMID 30542263)
- 3-(2-hydroxy-4-(1,1-dimethylheptyl)phenyl)-4-(3-hydroxypropyl)cyclohexanol affects eye development, in Fetus, Eye (PMID 31690747)
- Ethanol promotes the reaction [3-(2-hydroxy-4-(1,1-dimethylheptyl)phenyl)-4-(3-hydroxypropyl)cyclohexanol affects eye development], in Fetus, Eye (PMID 31690747)
- Rimonabant inhibits the reaction [3-(2-hydroxy-4-(1,1-dimethylheptyl)phenyl)-4-(3-hydroxypropyl)cyclohexanol affects eye development], in Fetus, Eye (PMID 31690747)
- 3-(2-hydroxy-4-(1,1-dimethylheptyl)phenyl)-4-(3-hydroxypropyl)cyclohexanol affects fatty acid metabolic process, in Corpus Striatum (PMID 30542263)
- 3-(2-hydroxy-4-(1,1-dimethylheptyl)phenyl)-4-(3-hydroxypropyl)cyclohexanol affects fatty acid metabolic process, in Hippocampus (PMID 30542263)
- 3-(2-hydroxy-4-(1,1-dimethylheptyl)phenyl)-4-(3-hydroxypropyl)cyclohexanol affects fatty acid metabolic process, in Cerebellum (PMID 30542263)
- 3-(2-hydroxy-4-(1,1-dimethylheptyl)phenyl)-4-(3-hydroxypropyl)cyclohexanol affects fatty acid metabolic process, in Thalamus (PMID 30542263)
- 3-(2-hydroxy-4-(1,1-dimethylheptyl)phenyl)-4-(3-hydroxypropyl)cyclohexanol affects fatty acid metabolic process, in Cerebral Cortex (PMID 30542263)
- 3-(2-hydroxy-4-(1,1-dimethylheptyl)phenyl)-4-(3-hydroxypropyl)cyclohexanol affects fatty acid metabolic process, in Hypothalamus (PMID 30542263)
- 3-(2-hydroxy-4-(1,1-dimethylheptyl)phenyl)-4-(3-hydroxypropyl)cyclohexanol affects fatty acid metabolic process, in Mesencephalon (PMID 30542263)
